Text mining of the figure suggests these Homo sapiens genes: RANBP1, IKBKG, IK, TFG, EGFR, E2F4, SEC61B, FOXB1, C8B, TRAM1, HNRNPK, SLAMF9, SI

Caption: Genes positively and negatively connected to the expression of Egfr in the mouse liver. The 16 nodes in the graph below show the selected traits. All the nodes are displayed. The graph's canvas is 40.0 by 40.0 cm; the node labels are drawn with a 16.0 point font, and the edge labels are drawn with a 16.0 point font. A. Genes positively and negatively connected to the expression of Egfr in the male liver. The 69 edges between the nodes, filtered from the 120 total edges and drawn as curves, show Pearson correlation coefficients greater than 0.5 or less than -0.5. B. Gene network based on the expression level in the female liver for genes that are positively and negatively connected to the expression of Egfr. The 35 edges between the nodes, filtered from the 120 total edges and drawn as curves, show Pearson correlation coefficients greater than 0.5 or less than -0.5.
Paper: Sex Difference of Egfr Expression and Molecular Pathway in the Liver: Impact on Drug Design and Cancer Treatments?. Lishi Wang, et al. J Cancer. 2016;7(6):671-680. PMC4829553, Figure 4
Pathway figure: Genes positively and negatively connected to the expression of Egfr in the mouse liver
